Rhabdomyolysis
Organism: Homo sapiens
Source: DisGeNet, disease

Members (54):
- ACAD9, ACADM, ACADVL, AGL, ALDOA, AMPD1, ANO5, CAV3, CPT1B, CPT2, CYP2C8, DMD, DYSF, ENO3, ETFA, ETFB, ETFDH, FBP2, FKRP, FKTN, GAA, GBE1, GYG1, GYS1, HADHA, HADHB, INS, ISCU, LAMP2, LDHA, LPIN1, OBSCN, PFKM, PGAM2, PGK1, PGM1, PHKA1, PHKB, PHKG1, POLG, POLG2, PRKAG2, PYGM, RBCK1, RRM2B, SIL1, SLC22A12, SLC22A5, SLC2A9, SUCLA2
- TK2, TSEN54, TSFM, TYMP